Chlorides
Sus scrofa, Comparative Toxicogenomics Database, MeSH D002712

Interactions in context:
- [Histamine affects the activity of HRH2 protein] which affects the secretion of Chlorides (PMID 12665126)

Effects on cell and tissue processes:
- Chlorides deficiency inhibits the reaction [PRL protein results in increased transepithelial transport], in Endometrium, Epithelial Cells, Cells, Cultured (PMID 18492821)
- Chlorides deficiency inhibits the reaction [[PRL protein results in increased transepithelial transport] which results in increased transport of Anions], in Endometrium, Epithelial Cells, Cells, Cultured (PMID 18492821)
